EC 1.1.1.363: glucose-6-phosphate dehydrogenase [NAD(P)+] (BRENDA) (part 3 of 3)
Reaction: D-glucose 6-phosphate + NAD(P)+ = 6-phospho-D-glucono-1,5-lactone + NAD(P)H + H+
Renaturation in Leuconostoc mesenteroides: denatured in 8 M urea and dissociated into its two inactive subunits (MW 50000 Da). Denaturation leads to an approximately 80% decrease in protein fluorescence and a 20-nm red shift in the emission maximum. Upon dilution, the urea-treated enzyme regains catalytic activity (approximately 70%). The reactivated enzyme is indistinguishable from the native enzyme based on a number of physicochemical and enzymological criteria. The kinetics of renaturation and reactivation are monitored. Reactivation is stimulated to different degrees by either the initial or delayed addition of NAD+, NADP+, or glucose 6-phosphate. During the initial, rapid phase of renaturation, approximately 3 of the enzyme's 12 histidine residues become unreactive toward diethyl pyrocarbonate; concomitant with the subsequent reactivation, approximately 7 more histidines become inaccessible to diethyl pyrocarbonate [Haghighi 1982b]; in 4 M guanidine-HCl, the dimeric enzyme glucose-6-phosphate dehydrogenase from Leuconostoc mesenteroides dissociates to subunits and is extensively unfolded. Rapid dilution of this high guanidine hydrochloride concentration allowes the enzyme to partially renature. The fraction of the enzyme which does not renature aggregates and precipitates out of solution, a process which can not be substantially prevented by stabilizing additives. A renaturation mechanism is described, which involves a bi-unimolecular (subunit association-folding) reaction sequence. This mechanism involves an inactive, dimeric, glucose-6-phosphate dehydrogenase-folding intermediate [Plomer 1993]
Names used in Leuconostoc mesenteroides: G6PD [Naylor 2001, Levy 1996, Cosgrove 2000, Plomer 1993, Ravera 2010, Lee 1992]; glucose-6-phosphate dehydrogenase [Levy 1996]; G6-PDH [Murphy 1987]; Glc6PD [Lee 1991]; Glu-6-PDH [Szweda 1992]; G6PDH [Simons 2013, Cumana 2013]
KM (mM) in Leuconostoc mesenteroides: 0.0082 NADP+ 25°C, pH 7.6, mutant enzyme D177N [Cosgrove 1998]; 0.0088 NADP+ 25°C, pH 7.6, mutant enzyme H240N [Cosgrove 1998]; 0.0152 NADP+ 25°C, pH 7.6, mutant enzyme H1787N [Cosgrove 1998]; 0.117 D-glucose 6-phosphate 25°C, pH 7.6, cosubstrate: NADP+, mutant enzyme D177N [Cosgrove 1998]; 0.29 D-glucose 6-phosphate 25°C, pH 7.6, cosubstrate: NAD+, mutant enzyme D177N [Cosgrove 1998]; 0.8 D-glucose 6-phosphate 25°C, pH 7.6, cosubstrate: NAD+, mutant enzyme H240N [Cosgrove 1998]; 0.81 NAD+ 25°C, pH 7.6, mutant enzyme H240N [Cosgrove 1998]; 0.95 NAD+ 25°C, pH 7.6, mutant enzyme H1787N [Cosgrove 1998]; 1.14 NAD+ 25°C, pH 7.6, mutant enzyme D177N [Cosgrove 1998]; 1.28 D-glucose 6-phosphate 25°C, pH 7.6, cosubstrate: NADP+, mutant enzyme H240N [Cosgrove 1998]; 13.6 D-glucose 6-phosphate 25°C, pH 7.6, cosubstrate: NAD+, mutant enzyme H1787N [Cosgrove 1998]; 42.9 D-glucose 6-phosphate 25°C, pH 7.6, cosubstrate: NADP+, mutant enzyme H1787N [Cosgrove 1998]
kcat (1/s) in Leuconostoc mesenteroides: 0.007 D-glucose 6-phosphate 25°C, pH 7.6, cosubstrate: NADP+, mutant enzyme H240N [Cosgrove 1998]; 0.007 NADP+ 25°C, pH 7.6, mutant enzyme H240N [Cosgrove 1998]; 0.02 D-glucose 6-phosphate 25°C, pH 7.6, cosubstrate: NAD+, mutant enzyme H240N [Cosgrove 1998]; 0.02 NAD+ 25°C, pH 7.6, mutant enzyme H240N [Cosgrove 1998]; 1.1 D-glucose 6-phosphate 25°C, pH 7.6, cosubstrate: NADP+, mutant enzyme D177N [Cosgrove 1998]; 1.1 NADP+ 25°C, pH 7.6, mutant enzyme D177N [Cosgrove 1998]; 4.85 D-glucose 6-phosphate 25°C, pH 7.6, cosubstrate: NAD+, mutant enzyme D177N [Cosgrove 1998]; 4.85 NAD+ 25°C, pH 7.6, mutant enzyme D177N [Cosgrove 1998]; 13.8 D-glucose 6-phosphate 25°C, pH 7.6, cosubstrate: NADP+, mutant enzyme H1787N [Cosgrove 1998]; 13.8 NADP+ 25°C, pH 7.6, mutant enzyme H1787N [Cosgrove 1998]; 14.2 D-glucose 6-phosphate 25°C, pH 7.6, cosubstrate: NAD+, mutant enzyme H1787N [Cosgrove 1998]; 14.2 NAD+ 25°C, pH 7.6, mutant enzyme H1787N [Cosgrove 1998]
pH Optimum in Leuconostoc mesenteroides: 7.6 assay at [Cosgrove 1998]
Ki (mM) in Leuconostoc mesenteroides: 0.0037 NADP+ 25°C, pH 7.6, mutant enzyme H1787N [Cosgrove 1998]; 0.015 NADP+ 25°C, pH 7.6, mutant enzyme D177N [Cosgrove 1998]
kcat/KM (1/mM/s) in Leuconostoc mesenteroides: 0.005 D-glucose 6-phosphate 25°C, pH 7.6, cosubstrate: NADP+, mutant enzyme H240N [Cosgrove 1998]; 0.025 D-glucose 6-phosphate 25°C, pH 7.6, cosubstrate: NAD+, mutant enzyme H240N [Cosgrove 1998]; 0.025 NAD+ 25°C, pH 7.6, mutant enzyme H240N [Cosgrove 1998]; 0.32 D-glucose 6-phosphate 25°C, pH 7.6, cosubstrate: NADP+, mutant enzyme H1787N [Cosgrove 1998]; 0.8 NADP+ 25°C, pH 7.6, mutant enzyme H240N [Cosgrove 1998]; 1.04 D-glucose 6-phosphate 25°C, pH 7.6, cosubstrate: NAD+, mutant enzyme H1787N [Cosgrove 1998]; 4.25 NAD+ 25°C, pH 7.6, mutant enzyme D177N [Cosgrove 1998]; 9.4 D-glucose 6-phosphate 25°C, pH 7.6, cosubstrate: NADP+, mutant enzyme D177N [Cosgrove 1998]; 14.95 NAD+ 25°C, pH 7.6, mutant enzyme H1787N [Cosgrove 1998]; 16.7 D-glucose 6-phosphate 25°C, pH 7.6, cosubstrate: NAD+, mutant enzyme D177N [Cosgrove 1998]; 134.1 NADP+ 25°C, pH 7.6, mutant enzyme D177N [Cosgrove 1998]; 904 NADP+ 25°C, pH 7.6, mutant enzyme H1787N [Cosgrove 1998]

Protein in Pseudomonas putida: studied in [Olavarria 2015a]; A0A1B2F298 [Olavarria 2015b]
Reaction and mechanism in Pseudomonas putida: D-glucose 6-phosphate + NAD(P)+ = 6-phospho-D-glucono-1,5-lactone + NAD(P)H + H+ (enzyme PputG6PDH-1 from Pseudomonas putida KT2440 catalyzes the oxidation of D-glucose 6-phosphate using a rapidequilibrium random mechanism) [Olavarria 2015b]
Natural substrates and products in Pseudomonas putida: D-glucose 6-phosphate + NAD+ -> 6-phospho-D-glucono-1,5-lactone + NADH + H+ [Olavarria 2015a]; D-glucose 6-phosphate + NADP+ -> 6-phospho-D-glucono-1,5-lactone + NADPH + H+ [Olavarria 2015a]; D-glucose 6-phosphate + NAD+ <=> 6-phospho-D-glucono-1,5-lactone + NADH + H+ [Olavarria 2015b]; D-glucose 6-phosphate + NADP+ <=> 6-phospho-D-glucono-1,5-lactone + NADPH + H+ [Olavarria 2015b]; the reaction catalyzed by PputG6PDH-1 yields around 1/3 mol of NADPH and 2/3 mol of NADH per mol of oxidized glucose 6-phosphate, calculation of in vivo relative production of NADH and NADPH during the oxidation of glucose-6-phosphate. The reaction catalyzes by the 6-phosphogluconate dehydrogenase is active during growth on glucose, and it produces NADPH and NADH. In comparison, for the enzyme of Escherichia coli EcG6PDH, the relative production of NADH over NADPH is 1000times lower than for PputG6PDH-1 [Olavarria 2015b]
Substrates and products in Pseudomonas putida: 6-phospho-D-glucono-1,5-lactone + NADH + H+ <=> D-glucose 6-phosphate + NAD+ [Olavarria 2015b]; 6-phospho-D-glucono-1,5-lactone + NADPH + H+ <=> D-glucose 6-phosphate + NADP+ [Olavarria 2015b]; the reaction catalyzed by PputG6PDH-1 yields around 1/3 mol of NADPH and 2/3 mol of NADH per mol of oxidized glucose 6-phosphate. PputG6PDH-1 is not considered a NADP+-specific enzyme [Olavarria 2015b]
Cofactors in Pseudomonas putida: NAD+ [Olavarria 2015a, Olavarria 2015b]; NADP+ [Olavarria 2015a]; NADH [Olavarria 2015b]; NADP+ (preferred cofactor) [Olavarria 2015b]; NADPH [Olavarria 2015b]
Inhibitors (-) in Pseudomonas putida: NAD+ [Olavarria 2015a, Olavarria 2015b]; NADP+ [Olavarria 2015a]; NADH (competitive inhibition) [Olavarria 2015b]; NADP+ (mixed-type inhibition) [Olavarria 2015b]; NADPH (inhibits competitively when NADP+ is the varying substrate and noncompetitively when D-glucose 6-phosphate is the varying substrate) [Olavarria 2015b]
Ki in Pseudomonas putida: 0.111 mM for NADP+ (at pH 8.0 and 30°C) [Olavarria 2015a]; 1.148 mM for NAD+ (at pH 8.0 and 30°C) [Olavarria 2015a]; 0.035-0.163 mM for NADPH (pH 8.0, 30°C, recombinant enzyme) [Olavarria 2015b]; 0.111 mM for NADP+ (pH 8.0, 30°C, recombinant enzyme) [Olavarria 2015b]; 1.148 mM for NAD+ (pH 8.0, 30°C, recombinant enzyme) [Olavarria 2015b]
KM in Pseudomonas putida: 0.014 mM for NADP+ (at pH 8.0 and 30°C) [Olavarria 2015a]; 0.127 mM for NAD+ (at pH 8.0 and 30°C) [Olavarria 2015a]; 0.946 mM for D-glucose 6-phosphate (with NADP+ as cosubstrate, at pH 8.0 and 30°C) [Olavarria 2015a]; 1.137 mM for D-glucose 6-phosphate (with NAD+ as cosubstrate, at pH 8.0 and 30°C) [Olavarria 2015a]; kinetics and modelling, detailed overview [Olavarria 2015b]; 0.014 mM for NADP+ (pH 8.0, 30°C, recombinant enzyme) [Olavarria 2015b]; 0.127 mM for NAD+ (pH 8.0, 30°C, recombinant enzyme) [Olavarria 2015b]; 0.946 mM for D-glucose 6-phosphate (pH 8.0, 30°C, recombinant enzyme, with NADP+) [Olavarria 2015b]; 1.137 mM for D-glucose 6-phosphate (pH 8.0, 30°C, recombinant enzyme, with NAD+) [Olavarria 2015b]
kcat in Pseudomonas putida: 102 s-1 for NADP+ (at pH 8.0 and 30°C) [Olavarria 2015a]; 277 s-1 for NAD+ (at pH 8.0 and 30°C) [Olavarria 2015a]; 102 s-1 for NADP+ (pH 8.0, 30°C, recombinant enzyme) [Olavarria 2015b]; 105 s-1 for NADPH (pH 8.0, 30°C, recombinant enzyme) [Olavarria 2015b]; 254 s-1 for NADH (pH 8.0, 30°C, recombinant enzyme) [Olavarria 2015b]; 277 s-1 for NAD+ (pH 8.0, 30°C, recombinant enzyme) [Olavarria 2015b]
kcat/KM in Pseudomonas putida: 2181 mM-1 s-1 for NAD+ (pH 8.0, 30°C, recombinant enzyme) [Olavarria 2015b]; 7286 mM-1 s-1 for NADP+ (pH 8.0, 30°C, recombinant enzyme) [Olavarria 2015b]
Specific activity in Pseudomonas putida: 0.006 µmol/min/mg (with NADP+ as cofactor, at pH 8.0 and 30°C) [Olavarria 2015a]; 0.025 µmol/min/mg (with NAD+ as cofactor, at pH 8.0 and 30°C) [Olavarria 2015a]; the His-tagged form of PputG6PDH-1 shows no significant differences with respect to the non-tagged form of the same enzyme [Olavarria 2015b]; 0.006 µmol/min/mg (enzyme in Pseudomonas putida KT2440 crude cell extract, pH 8.0, 30°C, with NADP+) [Olavarria 2015b]; 0.008 µmol/min/mg (recombinant enzyme in Escherichia coli MG1655 crude cell extract, pH 8.0, 30°C, with NAD+) [Olavarria 2015b]; 0.025 µmol/min/mg (enzyme in Pseudomonas putida KT2440 crude cell extract, pH 8.0, 30°C, with NAD+) [Olavarria 2015b]; 0.103 µmol/min/mg (recombinant enzyme in Escherichia coli MG1655 crude cell extract, pH 8.0, 30°C, with NADP+) [Olavarria 2015b]
Function in Pseudomonas putida: the His-tagged form of PputG6PDH-1 shows no significant differences with respect to the non-tagged form of the same enzyme [Olavarria 2015b]
pH optimum in Pseudomonas putida: 8 (assay at) [Olavarria 2015b]
Temperature optimum in Pseudomonas putida: 30 °C (assay at) [Olavarria 2015b]
Cloning in Pseudomonas putida: expressed in Escherichia coli BL21 cells [Olavarria 2015a]; gene zwf-1, recombinant expression of His-tagged enzyme in Escherichia coli strain BL21(DE3) and strain MG1655. The His-tagged form of PputG6PDH-1 shows no significant differences with respect to the non-tagged form of the same enzyme [Olavarria 2015b]
Names used in Pseudomonas putida: G6PDH-1 [Olavarria 2015a]; glucose-6-phosphate dehydrogenase [Olavarria 2015a, Olavarria 2015b]; zwf-1 [Olavarria 2015a, Olavarria 2015b]; PputG6PDH-1 [Olavarria 2015b]

Protein in Sphingomonas sp. PAMC 26621: studied in [TranNgoc 2019]
Natural substrates and products in Sphingomonas sp. PAMC 26621: D-glucose 6-phosphate + NAD+ -> 6-phospho-D-glucono-1,5-lactone + NADH + H+ [TranNgoc 2019]; D-glucose 6-phosphate + NADP+ -> 6-phospho-D-glucono-1,5-lactone + NADPH + H+ [TranNgoc 2019]
Cofactors in Sphingomonas sp. PAMC 26621: NAD+ [TranNgoc 2019]; NADP+ [TranNgoc 2019]
Metals and ions in Sphingomonas sp. PAMC 26621: Ca2+ (5 mM, slight activiation) [TranNgoc 2019]; Mg2+ (5 mM, slight activiation) [TranNgoc 2019]
Inhibitors (-) in Sphingomonas sp. PAMC 26621: Cu2+ (1 mM, 57% loss of activity. 5 mM, 64.8% loss of activity) [TranNgoc 2019]; Fe3+ (1 mM, 47.3% loss of activity. 5 mM, 95.2% loss of activity) [TranNgoc 2019]; Ni2+ (1 mM, 71.4% loss of activity. Complete loss of activity) [TranNgoc 2019]; Zn2+ (1 mM, 57% loss of activity. 5 mM, 93% loss of activity) [TranNgoc 2019]
KM in Sphingomonas sp. PAMC 26621: 0.13 mM for D-glucose 6-phosphate (20°C, NADP+-linked reaction, pH not specified in the publication) [TranNgoc 2019]; 0.145 mM for D-glucose 6-phosphate (30°C, NADP+-linked reaction, pH not specified in the publication) [TranNgoc 2019]; 0.675 mM for D-glucose 6-phosphate (20°C, NAD+-linked reaction, pH not specified in the publication) [TranNgoc 2019]; 4.3 mM for D-glucose 6-phosphate (30°C, NAD+-linked reaction, pH not specified in the publication) [TranNgoc 2019]
kcat in Sphingomonas sp. PAMC 26621: 19.9 s-1 for D-glucose 6-phosphate (20°C, NAD+-linked reaction, pH not specified in the publication) [TranNgoc 2019]; 46.4 s-1 for D-glucose 6-phosphate (30°C, NAD+-linked reaction, pH not specified in the publication) [TranNgoc 2019]; 116.9 s-1 for D-glucose 6-phosphate (20°C, NADP+-linked reaction, pH not specified in the publication) [TranNgoc 2019]; 134.7 s-1 for D-glucose 6-phosphate (30°C, NADP+-linked reaction, pH not specified in the publication) [TranNgoc 2019]
kcat/KM in Sphingomonas sp. PAMC 26621: 10.8 mM-1 s-1 for D-glucose 6-phosphate (30°C, NAD+-linked reaction, pH not specified in the publication) [TranNgoc 2019]; 29.5 mM-1 s-1 for D-glucose 6-phosphate (20°C, NAD+-linked reaction, pH not specified in the publication) [TranNgoc 2019]; 899.2 mM-1 s-1 for D-glucose 6-phosphate (20°C, NADP+-linked reaction, pH not specified in the publication) [TranNgoc 2019]; 929 mM-1 s-1 for D-glucose 6-phosphate (30°C, NADP+-linked reaction, pH not specified in the publication) [TranNgoc 2019]
Function in Sphingomonas sp. PAMC 26621: physiological function (crucial regulatory enzyme in the oxidative pentose phosphate pathway that provides reductive potential in the form of NADPH, as well as carbon skeletons for the synthesis of macromolecules) [TranNgoc 2019]
pH optimum in Sphingomonas sp. PAMC 26621: 7.5-8.5 [TranNgoc 2019]
Temperature optimum in Sphingomonas sp. PAMC 26621: 20 °C (NAD+-linked reaction) [TranNgoc 2019]; 30 °C (NADP+-linked reaction) [TranNgoc 2019]
Thermal stability in Sphingomonas sp. PAMC 26621: 4-20 °C (the secondary structure of the enzyme is maintained between 4-40°C, its activity and tertiary structure are better preserved between 4-20°C) [TranNgoc 2019]; 60 °C (20 min, complete loss of activity) [TranNgoc 2019]
Cloning in Sphingomonas sp. PAMC 26621: expression in Escherichia coli [TranNgoc 2019]
Names used in Sphingomonas sp. PAMC 26621: G6PD [TranNgoc 2019]; glucose 6-phosphate dehydrogenase [TranNgoc 2019]

Protein in Pseudomonas aeruginosa: studied in [Benitez-Rangel 2020]; zwf (O68282) [Acero-Navarro 2018]
Natural substrates and products in Pseudomonas aeruginosa: 6-phospho-D-gluconate + NAD+ -> D-ribulose 5-phosphate + CO2 + NADH + H+ [Acero-Navarro 2018]; 6-phospho-D-gluconate + NADP+ -> D-ribulose 5-phosphate + CO2 + NADPH + H+ (the enzyme generates NADPH, an essential cofactor for several biosynthetic pathways and antioxidant enzymes) [Acero-Navarro 2018]
Substrates and products in Pseudomonas aeruginosa: 6-phospho-D-gluconate + NADP+ -> D-ribulose 5-phosphate + CO2 + NADPH + H+ [Acero-Navarro 2018]
Inhibitors (-) in Pseudomonas aeruginosa: ATP [Acero-Navarro 2018]
Ki in Pseudomonas aeruginosa: 0.3 mM for ATP (pH 8.0, 30°C) [Acero-Navarro 2018]
IC50 in Pseudomonas aeruginosa: 0.162 mM for ATP (pH 8.0, 30°C) [Acero-Navarro 2018]
Specific activity in Pseudomonas aeruginosa: 145.7 µmol/min/mg (pH 8.0, 30°C, NADP+) [Acero-Navarro 2018]
Function in Pseudomonas aeruginosa: physiological function (the enzyme generates NADPH, an essential cofactor for several biosynthetic pathways and antioxidant enzymes. It is a key enzyme in the metabolism of various carbon sources, such as glucose, glycerol, fructose, and mannitol) [Acero-Navarro 2018]
Molecular weight in Pseudomonas aeruginosa: 250000 Da (non-denaturing PAGE reveals two bands: a major band of 250000 and a minor band of 500000) [Acero-Navarro 2018]; 500000 Da (non-denaturing PAGE reveals two bands: a major band of 250000 and a minor band of 500000) [Acero-Navarro 2018]
Stability in Pseudomonas aeruginosa: is the result of a structural change in the enzyme caused by glucose-6-phosphate dehydrogenase. In contrast to the human enzyme, the enzyme from Pseudomonas aeruginosa is not structurally stabilized by NADP+ [Benitez-Rangel 2020]; the substrate glucose-6-phosphate stabilizes the enzyme and protects it from heat and urea denaturation. The stabilization [Benitez-Rangel 2020]
Cloning in Pseudomonas aeruginosa: overexpression in Escherichia coli [Benitez-Rangel 2020]; overexpression as a fusion protein in Escherichia coli [Acero-Navarro 2018]
Purification in Pseudomonas aeruginosa: a fast, efficient and reproducible procedure for the purification of the Pseudomonas aeruginosa enzyme that can be implemented in a short period (2 days). The method is based on protein precipitation with CaCl2 and further purification by ion exchange chromatography [Acero-Navarro 2018]
Names used in Pseudomonas aeruginosa: G6PDH [Benitez-Rangel 2020, Acero-Navarro 2018]; glucose-6-phosphate dehydrogenase [Benitez-Rangel 2020, Acero-Navarro 2018]

Protein in Deinococcus radiodurans: studied in [Yamashiro 2017]
Natural substrates and products in Deinococcus radiodurans: D-glucose 6-phosphate + NAD+ -> 6-phospho-D-glucono-1,5-lactone + NADH + H+ [Yamashiro 2017]; D-glucose 6-phosphate + NADP+ -> 6-phospho-D-glucono-1,5-lactone + NADPH + H+ [Yamashiro 2017]
Cofactors in Deinococcus radiodurans: NAD+ (NAD+-reducing activity is higher than NADP+-reducing activity) [Yamashiro 2017]; NADP+ (NAD+-reducing activity is higher than NADP+-reducing activity) [Yamashiro 2017]
KM in Deinococcus radiodurans: 0.012 mM for NADP+ (at pH 7.5 and 32°C) [Yamashiro 2017]; 0.053 mM for NAD+ (at pH 7.5 and 32°C) [Yamashiro 2017]
Cloning in Deinococcus radiodurans: expressed in Escherichia coli MG1655 cells [Yamashiro 2017]
Names used in Deinococcus radiodurans: NADP+- and NAD+-dependent G6PDH [Yamashiro 2017]

Protein in Pseudomonas putida KT 2240: studied in [Olavarria 2015a]; A0A1B2F298 [Olavarria 2015b]
Natural substrates and products in Pseudomonas putida KT 2240: D-glucose 6-phosphate + NAD+ -> 6-phospho-D-glucono-1,5-lactone + NADH + H+ [Olavarria 2015a]; D-glucose 6-phosphate + NADP+ -> 6-phospho-D-glucono-1,5-lactone + NADPH + H+ [Olavarria 2015a]; D-glucose 6-phosphate + NAD+ <=> 6-phospho-D-glucono-1,5-lactone + NADH + H+ [Olavarria 2015b]; D-glucose 6-phosphate + NADP+ <=> 6-phospho-D-glucono-1,5-lactone + NADPH + H+ [Olavarria 2015b]; the reaction catalyzed by PputG6PDH-1 yields around 1/3 mol of NADPH and 2/3 mol of NADH per mol of oxidized glucose 6-phosphate, calculation of in vivo relative production of NADH and NADPH during the oxidation of glucose-6-phosphate. The reaction catalyzes by the 6-phosphogluconate dehydrogenase is active during growth on glucose, and it produces NADPH and NADH. In comparison, for the enzyme of Escherichia coli EcG6PDH, the relative production of NADH over NADPH is 1000times lower than for PputG6PDH-1 [Olavarria 2015b]
Substrates and products in Pseudomonas putida KT 2240: 6-phospho-D-glucono-1,5-lactone + NADH + H+ <=> D-glucose 6-phosphate + NAD+ [Olavarria 2015b]; the reaction catalyzed by PputG6PDH-1 yields around 1/3 mol of NADPH and 2/3 mol of NADH per mol of oxidized glucose 6-phosphate. PputG6PDH-1 is not considered a NADP+-specific enzyme [Olavarria 2015b]

Protein in Pseudomonas aeruginosa ATCC 15692: zwf (O68282) [Acero-Navarro 2018]
Natural substrates and products in Pseudomonas aeruginosa ATCC 15692: 6-phospho-D-gluconate + NAD+ -> D-ribulose 5-phosphate + CO2 + NADH + H+ [Acero-Navarro 2018]; 6-phospho-D-gluconate + NADP+ -> D-ribulose 5-phosphate + CO2 + NADPH + H+ (the enzyme generates NADPH, an essential cofactor for several biosynthetic pathways and antioxidant enzymes) [Acero-Navarro 2018]
Substrates and products in Pseudomonas aeruginosa ATCC 15692: 6-phospho-D-gluconate + NADP+ -> D-ribulose 5-phosphate + CO2 + NADPH + H+ [Acero-Navarro 2018]

Protein in Deinococcus radiodurans MK5205: studied in [Yamashiro 2017]
Natural substrates and products in Deinococcus radiodurans MK5205: D-glucose 6-phosphate + NAD+ -> 6-phospho-D-glucono-1,5-lactone + NADH + H+ [Yamashiro 2017]; D-glucose 6-phosphate + NADP+ -> 6-phospho-D-glucono-1,5-lactone + NADPH + H+ [Yamashiro 2017]

Protein in Bacillus licheniformis: studied in [Zhu 2019]
Application in Bacillus licheniformis: synthesis (bacitracin, a kind of cyclic peptide antibiotic mainly produced by Bacillus, has wide ranges of applications. The bacitracin production is enhanced by by NADPH generation via overexpressing glucose-6-phosphate dehydrogenase Zwf in Bacillus licheniformis) [Zhu 2019]
Names used in Bacillus licheniformis: glucose-6-phosphate dehydrogenase Zwf [Zhu 2019]

Protein in Bacillus licheniformis DW2: studied in [Zhu 2019]

References:
[Naylor 2001] Naylor, C.E., Gover, S.; Basak, A.K.; Cosgrove, M.S.; Levy, H.R.; Adams, M.J. NADP+ and NAD+ binding to the dual coenzyme specific enzyme Leuconostoc mesenteroides glucose 6-phosphate dehydrogenase: different interdomain hinge angles are seen in different binary and ternary complexes (2001), Acta Crystallogr. Sect. D, 57, 635-648.
[Levy 1996] Levy, H.R.; Vought, V.E.; Yin, X.; Adams, M.J. Identification of an arginine residue in the dual coenzyme-specific glucose-6-phosphate dehydrogenase from Leuconostoc mesenteroides that plays a key role in binding NADP+ but not NAD+ (1996), Arch. Biochem. Biophys., 326, 145-151.
[Haghighi 1982b] Haghighi, B.; Levy, H.R. Glucose-6-phosphate dehydrogenase from Leuconostoc mesenteroides. Kinetics of reassociation and reactivation from inactive subunits (1982), Biochemistry, 21, 6429-6434.
[Cosgrove 1998] Cosgrove, M.S.; Naylor, C.; Paludan, S.; Adams, M.J.; Levy, H.R. On the mechanism of the reaction catalyzed by glucose 6-phosphate dehydrogenase (1998), Biochemistry, 37, 2759-2767.
[Cosgrove 2000] Cosgrove, M.S.; Gover, S.; Naylor, C.E.; Vandeputte-Rutten, L.; Adams, M.J.; Levy, H.R. An examination of the role of asp-177 in the His-Asp catalytic dyad of Leuconostoc mesenteroides glucose 6-phosphate dehydrogenase: X-ray structure and pH dependence of kinetic parameters of the D177N mutant enzyme (2000), Biochemistry, 39, 15002-15011.
[Plomer 1993] Plomer, J.J.; Gafni, A. Renaturation of glucose-6-phosphate dehydrogenase from Leuconostoc mesenteroides after denaturation in 4 M guanidine hydrochloride: kinetics of aggregation and reactivation (1993), Biochim. Biophys. Acta, 1163, 89-96.
[Murphy 1987] Murphy, N.B.; McConnell, D.J.; Schwarz, T.F. Expression of the gene for NAD-dependent glucose-6-phosphate dehydrogenase from Leuconostoc mesenteroides cloned in Escherichia coli K-12 (1987), J. Bacteriol., 169, 334-339.
[Lee 1991] Lee, W.T.; Flynn, T.G.; Lyons, C.; Levy, H.R. Cloning of the gene and amino acid sequence for glucose 6-phosphate dehydrogenase from Leuconostoc mesenteroides (1991), J. Biol. Chem., 266, 13028-13034.
[Szweda 1992] Szweda, L.I.; Stadtman, E.R. Iron-catalyzed oxidative modification of glucose-6-phosphate dehydrogenase from Leuconostoc mesenteroides. Structural and functional changes (1992), J. Biol. Chem., 267, 3096-3100.
[Simons 2013] Simons, J.R.; Mosisch, M.; Torda, A.E.; Hilterhaus, L. Site directed immobilization of glucose-6-phosphate dehydrogenase via thiol-disulfide interchange: influence on catalytic activity of cysteines introduced at different positions (2013), J. Biotechnol., 167, 1-7.
[Ravera 2010] Ravera, S.; Calzia, D.; Morelli, A.; Panfoli, I. Oligomerization studies of Leuconostoc mesenteroides G6PD activity after SDS-PAGE and blotting (2010), Mol. Biol., 44, 472-476.
[Lee 1992] Lee, W.T.; Levy, H.R. Lysine-21 of Leuconostoc mesenteroides glucose 6-phosphate dehydrogenase participates in substrate binding through charge-charge interaction (1992), Protein Sci., 1, 329-334.
[Yamashiro 2017] Yamashiro, T.; Murata, K.; Kawai, S. Extremely high intracellular concentration of glucose-6-phosphate and NAD(H) in Deinococcus radiodurans (2017), Extremophiles, 21, 399-407.
[Olavarria 2015a] Olavarria, K.; Marone, M.P.; da Costa Oliveira, H.; Roncallo, J.C.; da Costa Vasconcelos, F.N.; da Silva, L.F.; Gomez, J.G. Quantifying NAD(P)H production in the upper Entner-Doudoroff pathway from Pseudomonas putida KT2440 (2015), FEBS Open Bio, 5, 908-915.
[Cumana 2013] Cumana, S.; Simons, J.; Liese, A.; Hilterhaus, L.; Smirnova, I. Immobilization of glucose 6-phosphate dehydrogenase in silica-based hydrogels: A comparative study (2013), J. Mol. Catal. B, 85-86, 220-228.
[Olavarria 2015b] Olavarria, K.; Marone, M.P.; da Costa Oliveira, H.; Roncallo, J.C.; da Costa Vasconcelos, F.N.; da Silva, L.F.; Gomez, J.G. Quantifying NAD(P)H production in the upper Entner-Doudoroff pathway from Pseudomonas putida KT2440 (2015), FEBS open bio, 5, 908-915 .
[Zhu 2019] Zhu, S.; Cai, D.; Liu, Z.; Zhang, B.; Li, J.; Chen, S.; Ma, X. Enhancement of bacitracin production by NADPH generation via overexpressing glucose-6-phosphate dehydrogenase Zwf in Bacillus licheniformis (2019), Appl. Biochem. Biotechnol., 187, 1502-1514 .
[Benitez-Rangel 2020] Benitez-Rangel, E.; Rodriguez-Hernandez, A.; Velasco-Garcia, R. The substrate of the glucose-6-phosphate dehydrogenase of Pseudomonas aeruginosa provides structural stability (2020), Biochim. Biophys. Acta Proteins Proteom., 1868, 140331 .
[TranNgoc 2019] TranNgoc, K.; Pham, N.; Lee, C.; Jang, S.H. Cloning, expression, and characterization of a psychrophilic glucose 6-phosphate dehydrogenase from Sphingomonas sp. PAMC 26621 (2019), Int. J. Mol. Sci., 20, 1362 .
[Acero-Navarro 2018] Acero-Navarro, K.E.; Jimenez-Ramirez, M.; Villalobos, M.A.; Vargas-Martinez, R.; Perales-Vela, H.V.; Velasco-Garcia, R. Cloning, overexpression, and purification of glucose-6-phosphate dehydrogenase of Pseudomonas aeruginosa (2018), Protein Expr. Purif., 142, 53-61 .